Pathway figure: Ornithine-urea cycle
Paper: Putting the N in dinoflagellates. Steve Dagenais-Bellefeuille, et al. Front Microbiol. 2013;4:369. PMC3849724, F2
Candidate Homo sapiens genes, from OCR of the figure and alias matching: OTC, ASL, ADSL, ABL2, RERE

Caption: Ornithine-urea cycle. This pathway is derived from that identified in diatoms. CPS, carbamoyl phosphate synthase; OTC, ornithine carbamoyltransferase; AsuS, argininosuccinate synthase; AsL, argininosuccinate lyase; Arg*, arginase (depicted twice, because it produces both ornithine and urea); Ure, urease.
